Reaction: 15-methyl-hexa-decanoyl-ACP (MNXM1091628) [side 1] = 15-methyl-hexa-decanoyl-ACP (MNXM1091628) [side 2]
Mass and charge balanced. Transport between compartments.

The same reaction in each source database:
- BiGG: 15-methyl-hexa-decanoyl-ACP [model boundary] = 15-methyl-hexa-decanoyl-ACP [extracellular]

Names: 15-methyl-hexa-decanoyl-ACP exchange

Source identifiers: BiGG EX_15mhdACP_e
MetaNetX MNXR156301
